A mathematical model

Compartments: compartment (size 1)

Species
- VIII: initial 0.7
- VIIIa: initial 0
- IIa: initial 0
- IX: initial 89.6
- IXa: initial 0
- XIa: initial 0
- XI: initial 30.6
- XIIa: initial 0
- VII: initial 10
- VIIa: initial 0
- X: initial 174.3
- Xa: initial 0
- V: initial 26.7
- Va: initial 0
- II: initial 1394.4
- Xa:Va: symbol Xa_Va; initial 0
- F: initial 0
- Fg: initial 8945.5
- DP: initial 0
- P: initial 0
- XF: initial 0
- XIIIa: initial 0
- XIII: initial 70.3
- Pg: initial 2154.3
- TF: initial 70
- VIIa:TF: symbol VIIa_TF; initial 0
- VII:TF: symbol VII_TF; initial 0
- VIIa:TF:Xa:TFPI: symbol VIIa_TF_Xa_TFPI; initial 0
- Xa:TFPI: symbol Xa_TFPI; initial 0
- TFPI: initial 2.5
- CA: initial 0
- XII: initial 375
- K: initial 0
- PK: initial 450
- ATIII: initial 3400
- Xa:ATIII: symbol Xa_ATIII; initial 0
- IXa:ATIII: symbol IXa_ATIII; initial 0
- IIa:ATIII: symbol IIa_ATIII; initial 0
- VIIa:TF:ATIII: symbol VIIa_TF_ATIII; initial 0
- XIIa:ATIII: symbol XIIa_ATIII; initial 0
- XIa:ATIII: symbol XIa_ATIII; initial 0
- IXa:VIIIa: symbol IXa_VIIIa; initial 0
- VIIa:Xa: symbol VIIa_Xa; initial 0
- Xa_Inhibitor: initial 0
- Xa:Xa_Inhibitor: symbol Xa_Xa_Inhibitor; initial 1
- Xa:Va:Xa_Inhibitor: symbol Xa_Va_Xa_Inhibitor; initial 1

Reactions
1. r01: VIII => VIIIa
   modifier: IIa (raises the rate)
   rate = compartment * function_1(V_max1, IIa, VIII, K_m1)
2. r02: IX => IXa
   modifier: XIa (raises the rate)
   rate = compartment * function_1(V_max2, XIa, IX, K_m2)
3. r03: XI => XIa
   modifier: XIIa (raises the rate)
   rate = compartment * function_1(V_max3, XIIa, XI, K_m3)
4. r04: XI => XIa
   modifier: IIa (raises the rate)
   rate = compartment * function_1(V_max4, IIa, XI, K_m4)
5. r05: VII => VIIa
   modifier: IIa (raises the rate)
   rate = compartment * function_1(V_max5, IIa, VII, K_m5)
6. r06: X => Xa
   modifier: IXa (raises the rate)
   rate = compartment * function_1(V_max6, IXa, X, K_m6)
7. r07: X => Xa
   modifier: IXa:VIIIa (raises the rate)
   rate = compartment * function_1(V_max7, IXa_VIIIa, X, K_m7)
8. r08: X => Xa
   modifier: VIIa (raises the rate)
   rate = compartment * function_1(V_max8, VIIa, X, K_m8)
9. r09: V => Va
   modifier: IIa (raises the rate)
   rate = compartment * function_1(V_max9, IIa, V, K_m9)
10. r10: II => IIa
   modifier: Xa:Va (raises the rate)
   rate = compartment * function_1(V_max10, Xa_Va, II, K_m10)
11. r11: II => IIa
   modifier: Xa (raises the rate)
   rate = compartment * function_1(V_max11, Xa, II, K_m11)
12. r12: Fg => F
   modifier: IIa
   rate = compartment * function_1(V_max12, IIa, Fg, K_m12)
13. r13: Fg => DP
   modifier: P (raises the rate)
   rate = compartment * function_1(V_max13, P, Fg, K_m13)
14. r14: F => XF
   modifier: XIIIa (raises the rate)
   rate = compartment * function_1(V_max14, XIIIa, F, K_m14)
15. r15: F => DP
   modifier: P (raises the rate)
   rate = compartment * function_1(V_max15, P, F, K_m15)
16. r16: XF => DP
   modifier: P (raises the rate)
   rate = compartment * function_1(V_max16, P, XF, K_m16)
17. r17: XIII => XIIIa
   modifier: IIa (raises the rate)
   rate = compartment * function_1(V_max17, IIa, XIII, K_m17)
18. r18: Pg => P
   modifier: IIa (raises the rate)
   rate = compartment * function_1(V_max18, IIa, Pg, K_m18)
19. r19: Pg => P
   modifier: F (raises the rate)
   rate = compartment * function_1(V_max19, F, Pg, K_m19)
20. r20: VIIIa + IXa => IXa:VIIIa
   rate = compartment * function_2(VIIIa, IXa, c20)
21. r21: Xa + Va => Xa:Va
   rate = compartment * function_2(Xa, Va, c21)
22. r22: VIIa + TF => VIIa:TF
   rate = compartment * function_2(VIIa, TF, c22)
23. r23: VII + TF => VII:TF
   rate = compartment * function_2(VII, TF, c23)
24. r24: Xa:TFPI + VIIa:TF => VIIa:TF:Xa:TFPI
   rate = compartment * function_2(Xa_TFPI, VIIa_TF, c24)
25. r25: Xa + TFPI => Xa:TFPI
   rate = compartment * function_2(Xa, TFPI, c25)
26. r26: VII:TF => VIIa:TF
   modifier: Xa (raises the rate)
   rate = compartment * function_1(V_max26, Xa, VII_TF, K_m26)
27. r27: X => Xa
   modifier: VIIa:TF (raises the rate)
   rate = compartment * function_1(V_max27, VIIa_TF, X, K_m27)
28. r28: IX => IXa
   modifier: VIIa:TF (raises the rate)
   rate = compartment * function_1(V_max28, VIIa_TF, IX, K_m28)
29. r29: VII:TF => VIIa:TF
   modifier: TF (raises the rate)
   rate = compartment * function_1(V_max29, TF, VII_TF, K_m29)
30. r30: VII => VIIa
   modifier: Xa (raises the rate)
   rate = compartment * function_1(V_max30, Xa, VII, K_m30)
31. r31: VII => VIIa
   modifier: VIIa:TF (raises the rate)
   rate = compartment * function_1(V_max31, VIIa_TF, VII, K_m31)
32. r32: VII => VIIa
   modifier: IXa (raises the rate)
   rate = compartment * function_1(V_max32, IXa, VII, K_m32)
33. r33: XII => XIIa
   modifier: CA (raises the rate)
   rate = compartment * function_1(V_max33, CA, XII, K_m33)
34. r34: XII => XIIa
   modifier: K (raises the rate)
   rate = compartment * function_1(V_max34, K, XII, K_m34)
35. r35: PK => K
   modifier: XIIa (raises the rate)
   rate = compartment * function_1(V_max35, XIIa, PK, K_m35)
36. r36: ATIII + Xa => Xa:ATIII
   rate = compartment * function_2(ATIII, Xa, c36)
37. r37: IXa + ATIII => IXa:ATIII
   rate = compartment * function_2(IXa, ATIII, c37)
38. r38: ATIII + IIa => IIa:ATIII
   rate = compartment * function_2(ATIII, IIa, c38)
39. r39: VIIa:TF + ATIII => VIIa:TF:ATIII
   rate = compartment * function_2(VIIa_TF, ATIII, c39)
40. r40: XIIa + ATIII => XIIa:ATIII
   rate = compartment * function_2(XIIa, ATIII, c40)
41. r41: XIa + ATIII => XIa:ATIII
   rate = compartment * function_2(XIa, ATIII, c41)
42. r42: XII => (nothing)
   rate = compartment * k42 * XII
43. r43: XIIa => (nothing)
   rate = compartment * k43 * XIIa
44. r44: XI => (nothing)
   rate = compartment * k44 * XI
45. r45: XIa => (nothing)
   rate = compartment * k45 * XIa
46. r46: VIII => (nothing)
   rate = compartment * k46 * VIII
47. r47: VIIIa => (nothing)
   rate = compartment * k47 * VIIIa
48. r48: IX => (nothing)
   rate = compartment * k48 * IX
49. r49: IXa => (nothing)
   rate = compartment * k49 * IXa
50. r50: IXa:VIIIa => (nothing)
   rate = compartment * k50 * IXa_VIIIa
51. r51: VIIa + Xa => VIIa:Xa
   rate = compartment * function_2(VIIa, Xa, c51)
52. r52: VII => (nothing)
   rate = compartment * k52 * VII
53. r53: VIIa => (nothing)
   rate = compartment * k53 * VIIa
54. r54: TF => (nothing)
   rate = compartment * k54 * TF
55. r55: VII:TF => (nothing)
   rate = compartment * k55 * VII_TF
56. r56: VIIa:TF => (nothing)
   rate = compartment * k56 * VIIa_TF
57. r57: Xa:TFPI => (nothing)
   rate = compartment * k57 * Xa_TFPI
58. r58: VIIa:TF:Xa:TFPI => (nothing)
   rate = compartment * k58 * VIIa_TF_Xa_TFPI
59. r59: X => (nothing)
   rate = compartment * k59 * X
60. r60: Xa => (nothing)
   rate = compartment * k60 * Xa
61. r61: V => (nothing)
   rate = compartment * k61 * V
62. r62: Va => (nothing)
   rate = compartment * k62 * Va
63. r63: Xa:Va => (nothing)
   rate = compartment * k63 * Xa_Va
64. r64: TFPI => (nothing)
   rate = compartment * k64 * TFPI
65. r65: II => (nothing)
   rate = compartment * k65 * II
66. r66: IIa => (nothing)
   rate = compartment * k66 * IIa
67. r67: XIII => (nothing)
   rate = compartment * k67 * XIII
68. r68: XIIIa => (nothing)
   rate = compartment * k68 * XIIIa
69. r69: Pg => (nothing)
   rate = compartment * k69 * Pg
70. r70: P => (nothing)
   rate = compartment * k70 * P
71. r71: PK => (nothing)
   rate = compartment * k71 * PK
72. r72: K => (nothing)
   rate = compartment * k72 * K
73. r73: Fg => (nothing)
   rate = compartment * k73 * Fg
74. r74: F => (nothing)
   rate = compartment * k74 * F
75. r75: XF => (nothing)
   rate = compartment * k75 * XF
76. r76: DP => (nothing)
   rate = compartment * k76 * DP
77. r77: ATIII => (nothing)
   rate = compartment * k77 * ATIII
78. r78: Xa:ATIII => (nothing)
   rate = compartment * k78 * Xa_ATIII
79. r79: IXa:ATIII => (nothing)
   rate = compartment * k79 * IXa_ATIII
80. r80: XIa:ATIII => (nothing)
   rate = compartment * k80 * XIa_ATIII
81. r81: XIIa:ATIII => (nothing)
   rate = compartment * k81 * XIIa_ATIII
82. r82: IIa:ATIII => (nothing)
   rate = compartment * k82 * IIa_ATIII
83. Xa Inhibition: Xa + Xa_Inhibitor <=> Xa:Xa_Inhibitor
   rate = compartment * (Inhibitor_Xa_kon * Xa * Xa_Inhibitor - Inhibitor_Xa_koff * Xa_Xa_Inhibitor)
84. Xa:Va Inhibition: Xa:Va + Xa_Inhibitor <=> Xa:Va:Xa_Inhibitor
   rate = compartment * (Inhibitor_Xa_Va_kon * Xa_Va * Xa_Inhibitor - Inhibitor_Xa_Va_koff * Xa_Va_Xa_Inhibitor)

Rules and equations
- V_max12 = {3000 if time - floor(time / 24) * 24 > 0.5 and time - floor(time / 24) * 24 < 10; otherwise 7}
- Inhibitor_Xa_kon = {360 if Drug = 0; otherwise {0 if Drug = 1; otherwise {0.0774 if Drug = 2; otherwise {162.72 if Drug = 3; otherwise 0}}}}
- Inhibitor_Xa_koff = {144 if Drug = 0; otherwise {0 if Drug = 1; otherwise {12.6 if Drug = 2; otherwise {40.68 if Drug = 3; otherwise 0}}}}
- Inhibitor_Xa_Va_kon = {0 if Drug = 0; otherwise {360 if Drug = 1; otherwise {0 if Drug = 2; otherwise {55.89 if Drug = 3; otherwise 0}}}}
- Inhibitor_Xa_Va_koff = {0 if Drug = 0; otherwise {756 if Drug = 1; otherwise {0 if Drug = 2; otherwise {34.65 if Drug = 3; otherwise 0}}}}

Functions
- function_1(V_max, modifier, substrate, Km) = V_max * modifier * substrate / (Km + modifier)
- function_2(substrate1, substrate2, c) = substrate1 * substrate2 / c

Parameters
V_max1 = 70; K_m1 = 10; V_max2 = 7; K_m2 = 10; V_max3 = 70; K_m3 = 1; V_max4 = 10; K_m4 = 10; V_max5 = 1; K_m5 = 10; V_max6 = 3; K_m6 = 178
V_max7 = 74; K_m7 = 10; V_max8 = 0.001; K_m8 = 10; V_max9 = 70; K_m9 = 10; V_max10 = 70; K_m10 = 10; V_max11 = 7; K_m11 = 10; K_m12 = 10; V_max13 = 7
K_m13 = 100; V_max14 = 7; K_m14 = 10; V_max15 = 7; K_m15 = 10; V_max16 = 7; K_m16 = 1; V_max17 = 7; K_m17 = 1; V_max18 = 7; K_m18 = 1; V_max19 = 70
K_m19 = 1; c20 = 0.01; c21 = 0.5; c22 = 0.5; c23 = 0.1; c24 = 0.5; c25 = 0.5; V_max26 = 70; K_m26 = 1; V_max27 = 900; K_m27 = 200; V_max28 = 70
K_m28 = 1; V_max29 = 1000; K_m29 = 1; V_max30 = 1; K_m30 = 10; V_max31 = 1; K_m31 = 10; V_max32 = 0.2; K_m32 = 10; V_max33 = 7; K_m33 = 1; V_max34 = 70
K_m34 = 1; V_max35 = 7; K_m35 = 1; c36 = 0.0054; c37 = 0.00176; c38 = 0.0256; c39 = 0.000828; c40 = 7.78e-05; c41 = 0.00115; k42 = 0.012; k43 = 20; k44 = 0.0099
k45 = 20; k46 = 0.058; k47 = 20; k48 = 0.029; k49 = 20; k50 = 20; c51 = 0.5; k52 = 0.12; k53 = 20; k54 = 0.05; k55 = 0.7; k56 = 20
k57 = 20; k58 = 20; k59 = 0.018; k60 = 20; k61 = 0.043; k62 = 20; k63 = 20; k64 = 20; k65 = 0.01; k66 = 67.4; k67 = 0.0036; k68 = 0.69
k69 = 0.05; k70 = 20; k71 = 0.05; k72 = 20; k73 = 0.0064; k74 = 0.05; k75 = 0.05; k76 = 3.5; k77 = 0.01; k78 = 8.3; k79 = 1.4; k80 = 1
k81 = 1; k82 = 0.2; Drug = 0

This is Zhou2015 - Blood coagulation model predicting effects of factor Xa inhibitors (BioModels MODEL1806070001).

Publication: PMID 26783501
Annotated as: GO:0007596

Blood coagulation model investigating effects of Xa-inhibitors (Rivaroxaban and Apixaban). Model is an extension of Pohl1994 and reduced from Wajima2009. Encoding the model from the supplementary files results in 43 species, 82 reactions and 111 parameters. Including the drug (Xa-inhibitor) and drug-Xa complexes results in 46 species, 84 reactions and 115 parameters (+1 dummy variable to change inhibitory kinetic parameters depending on which drug is simulated). The publication lists there being 45 species, 84 reactions and 116 parameters. Publication figure 2 has 45 species present however the complex VIIa:Xa (reaction 51 involving Xa and VIIa) is not shown. This figure also has numerous small errors such as listing IXa:ATIII complex twice (instead of one being XIa:ATIII), not showing XIa:ATIII, typo ('Va' -> Va), typo (IXa + VIIIa -> IXA:'VIIa'). Rate laws for Xa-drug interactions were assumed to be mass action.